Possible Homo sapiens genes, matched automatically to the figure's text: NUMB, FURIN, CDK8

Caption: NOTCH signaling pathway. Ligand expressed on the surface of the signal-sending cell binds to NOTCH expressed on the surface of the signal-receiving cell and induces sequential cleavages by A-Disintengrin-And-Metalloprotease (ADAM) and γ-secretase, ultimately releasing the NOTCH intracellular domain (NICD) from the membrane. NICD translocates to the nucleus where it mediates the displacement of co-repressors (CoR) and Histone DeAcetylase Complex (HDAC) and directly interacts with RBPJk recruiting co-activators (CoAct), finally inducing target gene transcription. The signaling pathway is shut down by phosphorylation of the NICD subunit by C/Cyclin-dependent kinase 8 (CDK8) and subsequently poly-ubiquitinated by F-box containing protein (FBW7) and degraded via proteasome. The strength and outcome of receptor-ligand binding can be modulated by post-translational modifications of NOTCH receptors, operated by the Fringe family of enzymes.
Paper: The NOTCH Pathway and Its Mutations in Mature B Cell Malignancies. Francesca Arruga, et al. Front Oncol. 2018;8:550. PMC6275466, F2
Pathway figure: NOTCH signaling pathway
